# (gibberellin-44),2-oxoglutarate:oxygen oxidoreductase
KEGG reaction R05097

[Equation]
Gibberellin A53 + 2-Oxoglutarate + Oxygen <=> Gibberellin A44 diacid + Succinate + CO2

[Compounds]
  Oxygen (C00007, O2)
  CO2 (C00011, CO2)
  2-Oxoglutarate (C00026, C5H6O5)
  Succinate (C00042, C4H6O4)
  Gibberellin A53 (C06094, C20H28O5)
  Gibberellin A44 diacid (C06095, C20H28O6)

[Substrate-product pairs]
  Gibberellin A53 / Gibberellin A44 diacid (RC00257)

[Pathways]
  Diterpenoid biosynthesis (map00904)
  Metabolic pathways (map01100)
  Biosynthesis of secondary metabolites (map01110)

[Modules]
  Gibberellin A4/A1 biosynthesis, plants, GA12/GA53 => GA4/GA1 (M00928)

[Enzymes]
  gibberellin-44 dioxygenase (EC 1.14.11.12)

[Orthologs]
  gibberellin-44 dioxygenase (GA20ox, K05282): Arabidopsis GA20OX5, GA20OX4, GA20OX1, GA20OX3, GA20OX2

[Comment]
  GA 20-oxidase (2-oxoglutarate dependent dioxygenase)
  Ref.: 1. Plant Cell Physiol. 41(3): 251-257 (2000)

[Cross-references]
  RHEA: 60803
